# ATP-binding cassette, subfamily B, bacterial PglK
KEGG ortholog K24846
Symbol: pglK
EC: 7.5.2.-

[Functional classification]
  KEGG Orthology (KO) > Brite Hierarchies > Protein families: signaling and cellular processes > Transporters
  Transporters > ABC transporters, eukaryotic type > ABCB (MDR/TAP) subfamily > ABCB-BAC subgroup

[Cross-references]
  COG: COG1132
  TC: 3.A.1.106.15

[References]
  Kelly J et al. Biosynthesis of the N-linked glycan in Campylobacter jejuni and addition onto protein through block transfer. J Bacteriol 188:2427-34 (2006) doi:10.1128/JB.188.7.2427-2434.2006
